Candidate Homo sapiens genes, from OCR of the figure and alias matching: MAPK9, MAPK10, MAPK3, TGFB2, MAPK11, TGFB1, MAPK14, MAPK8, MAPK13, MAPK12, MAPK1, TGFB3

Caption: (A) Summary of KEGG analysis results for genes belonging to the cell cycle, MAPK, focal adhesion/ECM-receptor interaction and cell communication pathways found changed by TGF-β treatment in HKc/HPV16 (upper panel) and HKc/DR (lower panel). Red: ≥ 2-fold up-regulated; green β 2-fold down-regulated by TGF-β. (B, C) Gene ontology analysis of differentially expressed genes as determined using the GeneSifter software. The y-axis represents the percentage of genes changed up or down, within each group of genes (in each cellular process) that changed in response to 48 h of TGF-β treatment (40 pM) in HKc/HPV16 (B) and HKc/DR (C) by β 2-fold. Data are grouped into different ontology groups (x-axis) and each is further separated into increased (red bars) and decreased (green bars) expression.
Paper: TGF-β Regulation of Gene Expression at Early and Late Stages of HPV16-Mediated Transformation of Human Keratinocytes. Sangeeta Kowli, et al. Virology. ;447(0):63-73. PMC3895483, F7
Pathway figure: TGFB Regulation of Gene Expression at Early and Late Stages of HPV16-Mediated Transformation of Human Keratinocytes.
